Variant: FANCF mutation
KEGG variant 2188v1, Homo sapiens
Type: Loss of function
Gene: FANCF  FA complementation group F

## Variations
mutations; OmimVar: 613897

## Networks
Interstrand crosslink repair (nt06508)

## Diseases
Fanconi anemia (H00238)

## References
Tryon R et al. Phenotypic variability in patients with Fanconi anemia and biallelic FANCF mutations. Am J Med Genet A 173:260-263 (2017) PMID:27714961
